MNXR140862: RXN-8840.c

Reaction: H(+) (MNXM1) + (2Z,4E)-2-amino-5-methyl-muconate (MNXM9794) + H2O (WATER) = NH4(+) (MNXM729302) + (E)-5-methyl-2-oxo-3-hex-3-enedioate (MNXM736138)
Mass and charge balanced.
Compounds:
- H(+) (MNXM1; mnx:PROTON), H, charge 1, SMILES [H+]
- (2Z,4E)-2-amino-5-methyl-muconate (MNXM9794; metacycM:CPD-9150), C7H7NO4, charge -2, SMILES C/C(=C\C=C(/N)C(=O)[O-])C(=O)[O-]
- H2O (WATER; mnx:WATER), H2O, charge 0, SMILES [H]O[H]
- NH4(+) (MNXM729302; chebi:28938), H4N, charge 1, SMILES [H][N+]([H])([H])[H]
- (E)-5-methyl-2-oxo-3-hex-3-enedioate (MNXM736138; metacycM:CPD-9164), C7H6O5, charge -2, SMILES CC(/C=C/C(=O)C(=O)[O-])C(=O)[O-]
EC numbers: 3.5.99.5 (2-aminomuconate deaminase)

The same reaction in each source database:
- MetaCyc RXN-8840: H+ + (2Z,4E)-2-amino-5-methyl-muconate + H2O => (E)-5-methyl-2-oxo-3-hex-3-enedioate + ammonium
- ModelSEED rxn25187 (RXN-8840.c): H2O + 2-amino-5-methyl-muconate = NH3 + 2-Oxo-5-methyl-cis-muconate
- ModelSEED rxn46243: H2O + 2-amino-5-methyl-muconate = 2-Oxo-5-methyl-cis-muconate + NH4+
